Class: G protein-coupled receptor

Ligands:
- Endogenous: LPA (agonist, selective; pEC50 6.0; human; PMID 19386608, 18297070)
- Endogenous: LPA (agonist, partial agonist; pEC50 6.0; mouse; PMID 19386608)

Target: LPA6 receptor
Family: Lysophospholipid (LPA) receptors
Genes: human LPAR6; mouse Lpar6; rat Lpar6